EC 4.4.1.23: 2-hydroxypropyl-CoM lyase (BRENDA)
Reaction: (R)-2-Hydroxypropyl-CoM = (R)-1,2-epoxypropane + HS-CoM
Class: Lyases > Carbon-sulfur lyases > Carbon-sulfur lyases (only sub-subclass identified to date)
Synonyms: coenzyme M-epoxyalkane ligase, Ea-CoMT, EaCoMT, epoxyalkane coenzyme M transferase, epoxyalkane:2-mercaptoethanesulfonate transferase, epoxyalkane:CoM transferase, epoxyalkyl:CoM transferase, epoxypropane:coenzyme M transferase, epoxypropyl:CoM transferase, EtnE, transferase, epoxyalkyl:coenzyme M
MetaCyc pathways: ethene and chloroethene degradation; propene degradation

Protein:
- Xanthobacter autotrophicus, Mycobacterium sp., Mycobacterium sp. JS60, Nocardioides sp., Nocardioides sp. JS614 / ATCC BAA-499, Ochrobactrum sp., Ochrobactrum sp. TD, Pseudomonas putida, Pseudomonas putida AJ, Nocardioides sp. JS614 [Allen 1999, Krum 2000, Krum 2002, Coleman 2003, Mattes 2005, Danko 2006, Liu 2016]
- 40% of the initial enzyme activity remains after 24 h of carbon starvation, while alkene monooxygenase activity is lost after 7 h. This imbalance likely contributes to the extended lag period by delaying epoxide accumulation and subsequent alkene monooxygenase induction; Nocardioides sp. JS614 [Mattes 2007]
- B276; Rhodococcus rhodochrous, Rhodococcus rhodochrous B276 [Krum 2000]
- B9VTP0, B9VTP5 (B9VTP0: variant JS 623-E and JS 623-T; B9VTP5: variant JS 623-E and JS 623-T); Mycobacterium sp. JS623 [Jin 2010]
- Q5U9J8; Nocardioides sp. JS614 [Chuang 2010]

Natural substrates and products:
- epoxypropane + HS-CoM -> 2-hydroxypropyl-CoM (enzyme is involved in propylene metabolism); Rhodococcus rhodochrous, Xanthobacter autotrophicus, Rhodococcus rhodochrous B276 [Krum 2000]
- epoxypropane + HS-CoM -> 2-hydroxypropyl-CoM (inducible enzyme); Rhodococcus rhodochrous, Xanthobacter autotrophicus, Rhodococcus rhodochrous B276 [Krum 2000]
- epoxypropane + HS-CoM -> 2-hydroxypropyl-CoM (this enzyme forms component I of a four-component enzyme system, comprising EC 4.2.99.19 2-hydroxypropyl-CoM lyase, component I, EC 1.8.1.5 2-oxopropyl-CoM reductase (carboxylating), component II, EC 1.1.1.268 2-(R)-hydroxypropyl-CoM dehydrogenase, component II and EC 1.1.1.269 2-(S)-hydroxypropyl-CoM dehydrogenase, component IV that is involved in epoxyalkane carboxylation); Xanthobacter autotrophicus [Allen 1999]

Substrates and products:
- 2-hydroxypropyl-CoM -> 1,2-epoxypropane + HS-CoM; Nocardioides sp., Nocardioides sp. JS614 / ATCC BAA-499 [Mattes 2005]
- epoxyethane + CoM -> 2-hydroxyethyl-CoM (assay at pH 8.0, 30°C); Mycobacterium sp. JS623 [Jin 2010]
- epoxyethane + HS-CoM -> 2-hydroxyethyl-CoM; Mycobacterium sp., Mycobacterium sp. JS60 [Coleman 2003]
- epoxypropane + 3-mercaptopropionate -> 3-[(2-hydroxypropyl)thio]propanoic acid (0.59% of the activity with HS-CoM); Xanthobacter autotrophicus [Krum 2002]
- epoxypropane + HS-CoA -> ? (0.11% of the activity with HS-CoM); Xanthobacter autotrophicus [Krum 2002]
- epoxypropane + HS-CoA -> ? (0.51% of the activity with HS-CoM); Xanthobacter autotrophicus [Krum 2002]
- epoxypropane + HS-CoM -> 2-hydroxypropyl-CoM; Xanthobacter autotrophicus, Mycobacterium sp., Mycobacterium sp. JS60 [Krum 2000, Krum 2002, Coleman 2003]
- epoxypropane + HS-CoM -> 2-hydroxypropyl-CoM (catalyzes the reaction of CoM with R-epoxypropane at a rate approximately twice of that with S-epoxypropane); Xanthobacter autotrophicus [Allen 1999]
- ethene + HS-CoM -> ?; Pseudomonas putida, Ochrobactrum sp., Ochrobactrum sp. TD, Pseudomonas putida AJ, Nocardioides sp. JS614 [Danko 2006, Mattes 2007]
- ethylene oxide + HS-CoM -> ?; Pseudomonas putida, Ochrobactrum sp., Ochrobactrum sp. TD, Pseudomonas putida AJ [Danko 2006]
- vinyl chloride + HS-CoM -> ?; Pseudomonas putida, Ochrobactrum sp., Ochrobactrum sp. TD, Pseudomonas putida AJ, Nocardioides sp. JS614 [Danko 2006, Mattes 2007]

Metals and ions:
- Co2+ (the inactive and Zn-deficient form of enzyme is activated by addition of ZnCl2 or CoCl2); Xanthobacter autotrophicus [Krum 2002]
- Zn (Zn plays a key role in activating an organic thiol substrate for nucleophilic attack on an alkyl-donating substrate, removal of Zn results in loss of catalytic activity, the inactive and Zn-deficient form of enzyme is activated by addition of ZnCl2 or CoCl2. Thermodynamic characterization of the interaction of CoM with an enzyme-bound Zn center); Xanthobacter autotrophicus [Krum 2002]
- Zn2+ (the inactive and Zn-deficient form of enzyme is activated by addition of ZnCl2 or CoCl2); Xanthobacter autotrophicus [Krum 2002]

Inhibitors (-):
- 2-mercaptoethanol (weak competitive); Xanthobacter autotrophicus [Krum 2002]

KM:
- 0.0018 mM for epoxypropane; Xanthobacter autotrophicus [Krum 2002]
- 0.034 mM for CoM; Xanthobacter autotrophicus [Krum 2002]

kcat:
- 6.5 s-1 for epoxypropane; Xanthobacter autotrophicus [Krum 2002]

Specific activity:
- 0.039 µmol/min/mg (wild-type enzyme, transferred to Mycobacterium smegmatis); Mycobacterium sp. JS623 [Jin 2010]
- 0.056 µmol/min/mg (mutation W243G, transferred to Mycobacterium smegmatis); Mycobacterium sp. JS623 [Jin 2010]
- 0.062 µmol/min/mg (mutation R257L, transferred to Mycobacterium smegmatis); Mycobacterium sp. JS623 [Jin 2010]
- 0.074 µmol/min/mg (wild-type enzyme); Mycobacterium sp. JS623 [Jin 2010]
- 0.15 µmol/min/mg (vinyl-chloride adapted variant JS623-E); Mycobacterium sp. JS623 [Jin 2010]
- 0.645 µmol/min/mg (vinyl-chloride adapted variant JS623-T); Mycobacterium sp. JS623 [Jin 2010]
- 1.3 µmol/min/mg (substrate ethylene oxide, 30°C); Pseudomonas putida [Danko 2006]
- 143 µmol/min/mg (epoxypropane as substrate); Mycobacterium sp. [Coleman 2003]
- 3.4 µmol/min/mg (substrate ethene, 30°C); Pseudomonas putida [Danko 2006]
- 3.5 µmol/min/mg (substrate ethylene oxide, 30°C); Ochrobactrum sp. [Danko 2006]
- 3.7 µmol/min/mg (substrate vinyl chloride, 30°C); Ochrobactrum sp. [Danko 2006]
- 4.4 µmol/min/mg (substrate vinyl chloride, 30°C); Pseudomonas putida [Danko 2006]
- 4.6 µmol/min/mg (substrate ethene, 30°C); Ochrobactrum sp. [Danko 2006]
- 615 µmol/min/mg (epoxyethane as substrate); Mycobacterium sp. [Coleman 2003]

Variants:
- mutations developed during vinyl chloride adaptations; Mycobacterium sp. JS623 [Jin 2010]
- C220A (largely catalytically inactive protein, 0.06% of wild-type activity); Xanthobacter autotrophicus [Krum 2002]
- R257L (higher enzyme activities compared to wild-type, growth on vinyl chloride more rapidly than the wild-type strain); Mycobacterium sp. JS623 [Jin 2010]
- W243G (higher enzyme activities compared to wild-type, growth on vinyl chloride more rapidly than the wild-type strain); Mycobacterium sp. JS623 [Jin 2010]

Subunits:
- this enzyme forms component I of a four-component enzyme system, comprising EC 4.2.99.19 2-hydroxypropyl-CoM lyase, component I, EC 1.8.1.5 2-oxopropyl-CoM reductase (carboxylating), component II, EC 1.1.1.268 2-(R)-hydroxypropyl-CoM dehydrogenase, component II and EC 1.1.1.269 2-(S)-hydroxypropyl-CoM dehydrogenase, component IV that is involved in epoxyalkane carboxylation; Xanthobacter autotrophicus [Allen 1999]

Molecular weight:
- 40000 Da (SDS-PAGE); Nocardioides sp. JS614 [Chuang 2010]

pH optimum:
- 8 (assay at); Mycobacterium sp. JS623 [Jin 2010]
- 8-8.5; Xanthobacter autotrophicus [Krum 2002]

pH range:
- 7-9.5 (pH 7.0: about 85% of maximal activity, pH 9.5: about 90% of maximal activity); Xanthobacter autotrophicus [Krum 2002]

Temperature optimum:
- 30 °C (assay at); Mycobacterium sp. JS623 [Jin 2010]

Cloning:
- expressed in Mycobacterium smegmatis; Mycobacterium sp. [Coleman 2003]
- expression in Escherichia coli; Xanthobacter autotrophicus [Krum 2000]
- expression in Escherichia coli and Mycobacterium smegmatis; Mycobacterium sp. JS623 [Jin 2010]

Application:
- degradation (the phylotype Nocardioides (Actinobacteria) is responsible for carbon assimilation from vinyl chloride. This phylotype is observed in the heavy fractions from the 13C-vinyl chloride-amended cultures at both day 32 and day 45. Identifcation of degrading strains uses gene etnE, encoding for epoxyalkane coenzymeM-transferase, a critical enzyme in the pathway for vinyl chloride degradation); Nocardioides sp. JS614 [Liu 2016]

Names used:
- Ea-CoMT; Nocardioides sp. [Mattes 2005]
- EaCoMT; Mycobacterium sp., Mycobacterium sp. JS623 [Coleman 2003, Jin 2010]
- epoxyalkane coenzyme M transferase; Mycobacterium sp. JS623 [Jin 2010]
- epoxyalkane:CoM transferase; Nocardioides sp. JS614 [Chuang 2010]
- EtnE; Nocardioides sp. JS614 [Chuang 2010, Liu 2016]

References:
[Allen 1999] Allen, J.R.; Clark, D.D.; Krum, J.G.; Ensign, S.A. A role for coenzyme M (2-mercaptoethanesulfonic acid) in a bacterial pathway of aliphatic epoxide carboxylation (1999), Proc. Natl. Acad. Sci. USA, 96, 8432-8437.
[Krum 2000] Krum, J.G.; Ensign, S.A. Heterologous expression of bacterial epoxyalkane:coenzyme M transferase and inducible coenzyme M biosynthesis in Xanthobacter strain Py2 and Rhodococcus rhodochrous B276 (2000), J. Bacteriol., 182, 2629-2634.
[Krum 2002] Krum, J.G.; Ellsworth, H.; Sargeant, R.R.; Rich, G.; Ensign, S.A. Kinetic and microcalorimetric analysis of substrate and cofactor interactions in epoxyalkane:CoM transferase, a zinc-dependent epoxidase (2002), Biochemistry, 41, 5005-5014.
[Coleman 2003] Coleman, N.V.; Spain, J.C. Epoxyalkane:coenzyme M transferase in the ethene and vinyl chloride biodegradation pathways of mycobacterium strain JS60 (2003), J. Bacteriol., 185, 5536-5545.
[Mattes 2005] Mattes, T.E.; Coleman, N.V.; Spain, J.C.; Gossett, J.M. Physiological and molecular genetic analyses of vinyl chloride and ethene biodegradation in Nocardioides sp. strain JS614 (2005), Arch. Microbiol., 183, 95-106.
[Danko 2006] Danko, A.S.; Saski, C.A.; Tomkins, J.P.; Freedman, D.L. Involvement of coenzyme M during aerobic biodegradation of vinyl chloride and ethene by Pseudomonas putida strain AJ and Ochrobactrum sp. strain TD (2006), Appl. Environ. Microbiol., 72, 3756-3758.
[Mattes 2007] Mattes, T.E.; Coleman, N.V.; Chuang, A.S.; Rogers, A.J.; Spain, J.C.; Gossett, J.M. Mechanism controlling the extended lag period associated with vinyl chloride starvation in Nocardioides sp. strain JS614 (2007), Arch. Microbiol., 187, 217-226.
[Jin 2010] Jin, Y.O.; Cheung, S.; Coleman, N.V.; Mattes, T.E. Association of missense mutations in epoxyalkane coenzyme M transferase with adaptation of Mycobacterium sp. strain JS623 to growth on vinyl chloride (2010), Appl. Environ. Microbiol., 76, 3413-3419.
[Chuang 2010] Chuang, A.; Jin, Y.; Schmidt, L.; Li, Y.; Fogel, S.; Smoler, D.; Mattes, T. Proteomic analysis of ethene-enriched groundwater microcosms from a vinyl chloride-contaminated site (2010), Environ. Sci. Technol., 44, 1594-1601.
[Liu 2016] Liu, X.; Mattes, T.E. Epoxyalkane coenzyme M transferase gene diversity and distribution in groundwater samples from chlorinated-ethene-contaminated sites (2016), Appl. Environ. Microbiol., 82, 3269-3279 .